Organism: Homo sapiens
Category: Metabolite Pathway / Signaling

## Description
Fibrosis is a pathological condition marked by the excessive deposition of extracellular matrix (ECM) components, leading to the thickening and scarring of tissues. This process is often triggered by chronic injury, inflammation, or dysregulated wound healing, where normal tissue repair mechanisms become dysregulated, resulting in pathological tissue remodeling. A central pathway driving fibrosis is the TGF-β signaling pathway. When TGF-β binds to its receptors (TGF-β receptor type-1/2), it activates SMAD 2/3, which then forms the SMAD 2-3-4 complex. This complex translocates into the nucleus, where it activates genes that promote the production of ECM proteins like collagen and fibronectin, contributing to the progressive deposition of these components and the formation of scar tissue. This ECM accumulation is a hallmark of fibrosis. Additionally, SMAD7 and ERK 1/2 act as negative regulators, providing feedback to prevent excessive fibrosis. Another key player in fibrosis is the Wnt/β-catenin pathway, which plays a crucial role in the activation of fibroblasts and their transformation into myofibroblasts, the primary cells responsible for the excessive production of ECM. In this pathway, the binding of Wnt-1 to the Frizzled receptor complex results in the stabilization of β-catenin, which then translocates to the nucleus and activates transcription factors that promote fibroblast proliferation and differentiation. Myofibroblasts are characterized by their contractile properties and their ability to secrete large amounts of ECM, including collagen, driving tissue stiffness and fibrosis. Additionally, the Rho GTPase signaling pathway is crucial for the cytoskeletal dynamics and contractility of fibroblasts. Rho-GTP, once activated, stimulates Rho-associated protein kinase 1 (ROCK1), which influences the formation of actin filaments and promotes the contractile behavior of myofibroblasts. This contractility is important in fibrosis because it helps pull the ECM components together, leading to tissue stiffening and scarring. Furthermore, Integrin α-1/β-1, activated by interactions with collagen chains such as collagen alpha-1(I) and collagen alpha-2(I), facilitates the formation of focal adhesion complexes, which link the ECM to the actin cytoskeleton, enabling fibroblasts to migrate and exert force during tissue remodeling. These integrin-ECM interactions, combined with the activation of transcription factors such as YAP1 and TAZ, further enhance the fibrotic response by promoting gene expression associated with ECM production and myofibroblast differentiation.

## Proteins
CREB-binding protein (CREBBP, Q92793); Neutrophil collagenase (MMP8, P22894); Collagenase 3 (MMP13, P45452); Matrix metalloproteinase-9 (MMP9, P14780); 72 kDa type IV collagenase (MMP2, P08253); Collagen alpha-2(I) chain (COL1A2, P08123); Integrin beta-1 (ITGB1, P05556); Integrin alpha-1 (ITGA1, P56199); Collagen alpha-1(XIII) chain (COL13A1, Q5TAT6); Talin-1 (TLN1, Q9Y490); Focal adhesion kinase 1 (PTK2, Q05397); Paxillin (PXN, P49023); Vinculin (VCL, P18206); Actin, cytoplasmic 1 (ACTB, P60709); Proto-oncogene Wnt-1 (WNT1, P04628); Low-density lipoprotein receptor-related protein 5 (LRP5, O75197); Segment polarity protein dishevelled homolog DVL-1 (DVL1, O14640); Axin-1 (AXIN1, O15169); Glycogen synthase kinase-3 beta (GSK3B, P49841); Adenomatous polyposis coli protein (APC, P25054); Casein kinase I isoform alpha (CSNK1A1, P48729); Catenin beta-1 (CTNNB1, P35222); TGF-beta receptor type-1 (TGFBR1, P36897); TGF-beta receptor type-2 (TGFBR2, P37173); Zinc finger FYVE domain-containing protein 9 (ZFYVE9, O95405); Transforming growth factor beta-1 (TGFB1, P01137); Transforming growth factor beta-2 (TGFB2, P61812); Transforming growth factor beta-3 (TGFB3, P10600); Mitogen-activated protein kinase 3 (MAPK3, P27361); Mitogen-activated protein kinase 1 (MAPK1, P28482); Insulin receptor substrate 1 (IRS1, P35568); SHC-transforming protein 1 (SHC1, P29353); RAS like proto-oncogene A (RALA, P11233); Alpha-type platelet-derived growth factor receptor (PDGFRA, P16234); Mast/stem cell growth factor receptor (KIT, P10721); Insulin receptor (INSR, P06213); Epidermal growth factor receptor (EGFR, P00533); Rho-associated protein kinase 1 (ROCK1, Q13464); Serum response factor (SRF, P11831); Actin, aortic smooth muscle (ACTA2, P62736); Fibronectin (FN1, P02751); Collagen alpha-1(I) chain (COL1A1, P02452); Collagen alpha-3(VI) chain (COL6A3, P12111); AXL receptor tyrosine kinase (AXL, P30530); Polyubiquitin-C (UBC, P0CG48); COLlagen; Transcriptional coactivator YAP1; Platelet-derived growth factor receptor beta

## Genes in the diagram
SMAD2, SMAD3, SMAD4, RHOC, TEAD2, RUNX1

## Compounds and other labels in the diagram
Activation; Protein; Transcription factor

## References
PMID 2164002, PMID 15489334, PMID 2159879, PMID 8207000, PMID 9562863

Pathway: Mechanisms of Fibrosis (SMP0540197)